Organism: Homo sapiens

Regulation collected from pathway and interaction resources:
LAG3 (Lymphocyte activation gene 3 protein) inhibits [this complex] [SIGNOR; PMID 35413245]

Target: CHEBI:166824+CHEBI:53000+HLA-DOA+HLA-DRB3
Identifier: complex of CHEBI:166824_CHEBI:53000_P06340_P79483